O1a-O2a:*-C1y:C1b-C1b
KEGG reaction class RC00059 (atom-type changes at the reaction centre, the different atoms and the matched atoms)

Substrate-product pairs
- D-Glucose / Isomaltose
- D-Glucose / Melibiose
- Sucrose / Raffinose
- Sucrose / 6F-alpha-D-Galactosylsucrose
- sn-Glycerol 3-phosphate / alpha-D-Galactosyl-(1,1')-sn-glycerol 3-phosphate
- Glycerol / 3-beta-D-Galactosyl-sn-glycerol
- D-Mannose / Mannobiose
- D-Mannose / Epimelibiose
- N-Acylsphingosine / Glucosylceramide
- N-Acylsphingosine / Galactosylceramide
- N-Acylsphingosine / Glycosyl-N-acylsphingosine
- N-Acylsphingosine / Oligoglycosylglucosylceramide
- Pyridoxine / 5'-O-beta-D-Glucosylpyridoxine
- Sphingosine / Psychosine
- Zeatin / O-beta-D-Xylosylzeatin
- Zeatin / O-beta-D-Glucosylzeatin
- Raffinose / Stachyose
- Raffinose / Lychnose
- 1,2-Diacyl-sn-glycerol / 1,2-Diacyl-3-beta-D-galactosyl-sn-glycerol
- 1,2-Diacyl-sn-glycerol / 3-D-Glucosyl-1,2-diacylglycerol
- 1,2-Diacyl-sn-glycerol / 1,2-Diacyl-3-alpha-D-glucosyl-sn-glycerol
- 1,2-Diacyl-sn-glycerol / Sulfoquinovosyldiacylglycerol
- beta-D-Galactosyl-(1->4)-N-acetyl-beta-D-glucosaminyl-R / N-Acetyl-beta-D-glucosaminyl-1,6-beta-D-galactosyl-1,4-N-acetyl-D-glucosaminyl-R
- D-Sorbitol / Melibiitol
- Prunasin / Amygdalin
- N-Acetyl-beta-D-glucosaminyl-(1->3)-N-acetyl-D-galactosaminyl-R / N-Acetyl-beta-D-glucosaminyl-(1->6)-[N-acetyl-beta-D-glucosaminyl-(1->3)]-N-acetyl-alpha-D-galactosaminyl-R
- Cycasin / Methylazoxymethanol
- Galactogen / (1->6)-beta-D-Galactosylgalactogen
- Dihydrozeatin / Dihydrozeatin-O-glucoside
- [Protein]-L-serine / D-Xylosylprotein

Reactions
- UDP-6-sulfoquinovose + 1,2-Diacyl-sn-glycerol <=> Sulfoquinovosyldiacylglycerol + UDP (R06867)
- 1-Alkyl-2-acylglycerol + UDP-alpha-D-galactose <=> Galactosyl-1-alkyl-2-acylglycerol + UDP (R10804)
- 4-Hydroxyphenylethanol + UDP-glucose <=> Salidroside + UDP (R05083)
- Oligoglycosylglucosylceramide + H2O <=> Oligoglycosylglucose + N-Acylsphingosine (R04118)
- UDP-glucose + 1,2-Diacyl-sn-glycerol <=> UDP + 3-D-Glucosyl-1,2-diacylglycerol (R02689)
- Sulfoquinovosyldiacylglycerol + H2O <=> 6-Sulfo-alpha-D-quinovose + 1,2-Diacyl-sn-glycerol (R11543)
- UDP-N-acetyl-alpha-D-glucosamine + 6-(2-[N-Acetyl-beta-D-glucosaminyl]-alpha-D-mannosyl)-beta-D-mannosyl-R <=> UDP + 6-(2,6-Bis[N-acetyl-beta-D-glucosaminyl]-alpha-D-mannosyl)-beta-D-mannosyl-R (R04665)
- Kaempferol 3-O-glucoside + UDP-L-rhamnose <=> Kaempferol-3-O-rutinoside + UDP (R12046)
- Dolichyl phosphate D-mannose + [Protein]-L-serine <=> Dolichyl phosphate + 3-O-(alpha-D-Mannosyl)-L-serinyl-[protein] (R04072)
- 2 1,2-Diacyl-3-beta-D-galactosyl-sn-glycerol <=> 1,2-Diacyl-3-O-[beta-D-galactosyl-(1->6)-beta-D-galactosyl]-sn-glycerol + 1,2-Diacyl-sn-glycerol (R04472)
- UDP-N-acetyl-alpha-D-glucosamine + beta-D-Galactosyl-(1->4)-N-acetyl-beta-D-glucosaminyl-R <=> UDP + N-Acetyl-beta-D-glucosaminyl-1,6-beta-D-galactosyl-1,4-N-acetyl-D-glucosaminyl-R (R02790)
- UDP-L-rhamnose + Flavonol 3-O-beta-D-glucoside <=> UDP + Flavonol 3-O-[alpha-L-rhamnosyl-(1->6)-beta-D-glucoside] (R03880)
- 1,2-Diacyl-3-beta-D-galactosyl-sn-glycerol + UDP-alpha-D-galactose <=> Digalactosyl-diacylglycerol + UDP (R04469)
- Isoquercitrin + UDP-L-rhamnose <=> Rutin + UDP (R04900)
- UDP-glucose + beta-D-Glucosyl crocetin <=> UDP + beta-D-Gentiobiosyl crocetin (R10988)
- UDP-glucose + Bis(beta-D-glucosyl) crocetin <=> UDP + trans-Crocetin (beta-D-glucosyl) (beta-D-gentibiosyl) ester (R10989)
- UDP-N-acetyl-alpha-D-glucosamine + N-Acetyl-beta-D-glucosaminyl-(1->3)-N-acetyl-D-galactosaminyl-R <=> UDP + N-Acetyl-beta-D-glucosaminyl-(1->6)-[N-acetyl-beta-D-glucosaminyl-(1->3)]-N-acetyl-alpha-D-galactosaminyl-R (R03514)
- 5-O-beta-D-Mycaminosyltylonolide + dTDP-6-deoxy-D-allose <=> Demethyllactenocin + dTDP (R06451)
- Glucosylceramide + H2O <=> D-Glucose + N-Acylsphingosine (R01498)
- Stachyose + H2O <=> Raffinose + D-Galactose (R03634)
- UDP-glucose + Zeatin <=> UDP + O-beta-D-Glucosylzeatin (R02118)
- alpha-D-Galactosyl-(1->3)-1D-myo-inositol + Raffinose <=> myo-Inositol + Stachyose (R03418)
- 3-beta-D-Galactosyl-sn-glycerol + H2O <=> Galactose + Glycerol (R03616)
- 2 Raffinose <=> Isolychnose + Sucrose (R08616)
- Digalactosyl-diacylglycerol + H2O <=> 1,2-Diacyl-3-beta-D-galactosyl-sn-glycerol + D-Galactose (R04470)
- UDP-2,3-bis(3-hydroxytetradecanoyl)glucosamine + Lipid X <=> UDP + Lipid A disaccharide (R04606)
- Isomaltose + H2O <=> alpha-D-Glucose + D-Glucose (R01718)
- UDP-glucose + N-Acylsphingosine <=> UDP + Glucosylceramide (R01497)
- 3-beta-D-Galactosyl-sn-glycerol + H2O <=> D-Galactose + Glycerol (R01104)
- UDP-alpha-D-galactose + N-Acylsphingosine <=> UDP + Galactosylceramide (R01500)
- Epimelibiose + H2O <=> D-Mannose + D-Galactose (R01329)
- UDP-glucose + Pyridoxine <=> UDP + 5'-O-beta-D-Glucosylpyridoxine (R01912)
- D-Gal alpha 1->6D-Gal alpha 1->6D-Glucose + H2O <=> D-Galactose + Melibiose (R05549)
- alpha-D-Galactosyl-(1->3)-1D-myo-inositol + Sucrose <=> myo-Inositol + Raffinose (R02411)
- [Protein]-3-O-(N-acetyl-D-glucosaminyl)-L-serine + H2O <=> [Protein]-L-serine + N-Acetyl-D-glucosamine (R09672)
- UDP-D-xylose + Zeatin <=> UDP + O-beta-D-Xylosylzeatin (R02119)
- Dolichyl D-xylosyl phosphate + [Protein]-L-serine <=> Dolichyl phosphate + D-Xylosylprotein (R03356)
- Trichloroethanol + UDP-glucuronate <=> Trichloroethanol glucuronide + UDP (R07106)
- Dihydrozeatin + UDP-glucose <=> Dihydrozeatin-O-glucoside + UDP (R08076)
- Mannobiose + H2O <=> 2 D-Mannose (R10809)
- UDP-alpha-D-galactose + 1,2-Diacyl-sn-glycerol <=> UDP + 1,2-Diacyl-3-beta-D-galactosyl-sn-glycerol (R02691)
- Galactosylceramide + H2O <=> D-Galactose + N-Acylsphingosine (R03617)
- Cyanidin 3-O-glucoside + UDP-L-rhamnose <=> Cyanidin 3-O-rutinoside + UDP (R06818)
- UDP-alpha-D-galactose + Sphingosine <=> UDP + Psychosine (R01928)
- UDP-N-acetyl-alpha-D-glucosamine + beta-D-Gal-(1->4)-beta-D-GlcNAc-(1->3)-beta-D-Gal-(1->4)-beta-D-GlcNAc-R <=> UDP + beta-D-Gal-(1->4)-beta-D-GlcNAc-(1->3)-[beta-D-GlcNAc-(1->6)]-beta-D-Gal-(1->4)-beta-D-GlcNAc-R (R11879)
- UDP-glucose + trans-Crocetin (beta-D-glucosyl) (beta-D-gentibiosyl) ester <=> UDP + Crocin (R10990)
- UDP-glucose + 1,2-Diacyl-sn-glycerol <=> UDP + 1,2-Diacyl-3-alpha-D-glucosyl-sn-glycerol (R10850)
- UDP-N-acetyl-alpha-D-glucosamine + beta-D-Galactosyl-1,3-N-acetyl-alpha-D-galactosaminyl-R <=> UDP + beta-D-Galactosyl-1,3-(N-acetyl-beta-D-glucosaminyl-1,6)-N-acetyl-D-galactosaminyl-R (R04575)
- 3-D-Glucosyl-1,2-diacylglycerol + UDP-glucose <=> Diglucosyldiacylglycerol + UDP (R04377)
- Diglucosyldiacylglycerol + UDP-glucose <=> Triglucosyldiacylglycerol + UDP (R10807)
- dTDP-6-deoxy-D-allose + Mycinamicin VII <=> Mycinamicin VI + dTDP (R10874)
- Raffinose + H2O <=> D-Galactose + Sucrose (R01103)
- Melibiitol + H2O <=> D-Sorbitol + D-Galactose (R02926)
- Melibiose + H2O <=> D-Galactose + D-Glucose (R01101)
- Galactosylceramide + H2O <=> N-Acylsphingosine + beta-D-Galactose (R12970)
- UDP-alpha-D-galactose + 2-(2-Hydroxyacyl)sphingosine <=> UDP + 1-(beta-D-Galactosyl)-2-(2-hydroxyacyl)sphingosine (R04322)
- UDP-alpha-D-galactose + sn-Glycerol 3-phosphate <=> UDP + alpha-D-Galactosyl-(1,1')-sn-glycerol 3-phosphate (R00854)
- UDP-alpha-D-galactose + Galactogen <=> UDP + (1->6)-beta-D-Galactosylgalactogen (R03679)
- Psychosine + H2O <=> D-Galactose + Sphingosine (R13179)
- beta-D-Mannosylphosphodecaprenol + 1,6-alpha-D-Mannosyloligosaccharide <=> Decaprenol phosphate + 1,6-alpha-D-Mannosyl-1,6-alpha-D-mannosyloligosaccharide (R06046)
- 2 Raffinose <=> Lychnose + Sucrose (R00039)
- UDP-glucose + Ginsenoside Rd <=> UDP + Ginsenoside Rb1 (R10607)
- UDP-N-acetyl-alpha-D-glucosamine + beta-D-Galactosyl-(1->4)-N-acetyl-beta-D-glucosaminyl-(1->3)-beta-D-galactosyl-(1->4)-beta-D-glucosyl-(1<->1)-ceramide <=> UDP + N-Acetyl-D-glucosaminyl-1,6-beta-D-galactosyl-1,4-N-acetyl-beta-D-glucosaminyl-1,3-beta-D-galactosyl-1,4-beta-D-glucosylceramide (R04654)
- UDP-N-acetyl-alpha-D-glucosamine + [Protein]-L-serine <=> UDP + [Protein]-3-O-(N-acetyl-D-glucosaminyl)-L-serine (R09676)
- D-Glucosylsphingosine + H2O <=> D-Glucose + Sphingosine (R13178)
- Avenacoside B + H2O <=> 26-Desgluco-avenacoside B + D-Glucose (R10580)
- Protodioscin + H2O <=> 26-Deglucoprotodioscin + D-Glucose (R10530)
- Peptide beta-D-galactosyl-(1->3)-N-acetyl-alpha-D-galactosaminyl-L-serine + H2O <=> beta-D-Galactosyl-(1->3)-N-acetyl-D-galactosamine + [Protein]-L-serine (R04527)
- UDP-glucose + Methylazoxymethanol <=> UDP + Cycasin (R03547)
- UDP-glucose + cis-Zeatin <=> UDP + O-beta-D-Glucopyranosyl-cis-zeatin (R07260)
- Delphinidin 3-O-glucoside + UDP-L-rhamnose <=> Delphinidin 3-O-rutinoside + UDP (R07903)
- Prunasin + UDP-glucose <=> Amygdalin + UDP (R10639)
- Rutin + H2O <=> Isoquercitrin + beta-L-Rhamnose (R13063)
- UDP-alpha-D-galactose + Sucrose <=> UDP + 6F-alpha-D-Galactosylsucrose (R00809)
- Pelargonidin 3-O-glucoside + UDP-L-rhamnose <=> Pelargonidin 3-O-rutinoside + UDP (R06802)
- Isomaltose + H2O <=> beta-D-Glucose + D-Glucose (R11791)
- Trigalactosyl-diacylglycerol + UDP <=> Digalactosyl-diacylglycerol + UDP-alpha-D-galactose (R05080)
- Prunasin + D-Glucose <=> Amygdalin + H2O (R02985)
- Glucosylceramide + H2O <=> N-Acylsphingosine + beta-D-Glucose (R12969)

Pathways
- Galactose metabolism (rn00052)
- Tyrosine metabolism (rn00350)
- Cyanoamino acid metabolism (rn00460)
- Starch and sucrose metabolism (rn00500)
- Biosynthesis of 12-, 14- and 16-membered macrolides (rn00522)
- Lipopolysaccharide biosynthesis (rn00540)
- Glycerolipid metabolism (rn00561)
- Ether lipid metabolism (rn00565)
- Sphingolipid metabolism (rn00600)
- Zeatin biosynthesis (rn00908)
- Anthocyanin biosynthesis (rn00942)
- Flavone and flavonol biosynthesis (rn00944)
- Degradation of flavonoids (rn00946)
- Metabolism of xenobiotics by cytochrome P450 (rn00980)
- Biosynthesis of various plant secondary metabolites (rn00999)
- Metabolic pathways (rn01100)
- Biosynthesis of secondary metabolites (rn01110)

Orthologs
- glucuronosyltransferase [EC:2.4.1.17] (K00699)
- ceramide glucosyltransferase [EC:2.4.1.80] (K00720)
- dolichyl-phosphate-mannose-protein mannosyltransferase [EC:2.4.1.109] (K00728)
- lipid-A-disaccharide synthase [EC:2.4.1.182] (K00748)
- oligo-1,6-glucosidase [EC:3.2.1.10] (K01182)
- beta-glucosidase [EC:3.2.1.21] (K01188)
- alpha-galactosidase [EC:3.2.1.22] (K01189)
- glucosylceramidase [EC:3.2.1.45] (K01201)
- galactosylceramidase [EC:3.2.1.46] (K01202)
- sucrase-isomaltase [EC:3.2.1.48 3.2.1.10] (K01203)
- processive 1,2-diacylglycerol beta-glucosyltransferase [EC:2.4.1.315] (K03429)
- 1,2-diacylglycerol 3-beta-galactosyltransferase [EC:2.4.1.46] (K03715)
- ceramide galactosyltransferase [EC:2.4.1.47] (K04628)
- beta-glucosidase [EC:3.2.1.21] (K05349)
- beta-glucosidase [EC:3.2.1.21] (K05350)
- alpha-L-rhamnosidase [EC:3.2.1.40] (K05989)
- sulfoquinovosyltransferase [EC:2.4.1.-] (K06119)
- stachyose synthetase [EC:2.4.1.67] (K06611)
- raffinose synthase [EC:2.4.1.82] (K06617)
- alpha-galactosidase [EC:3.2.1.22] (K07406)
- alpha-galactosidase [EC:3.2.1.22] (K07407)
- digalactosyldiacylglycerol synthase [EC:2.4.1.241] (K09480)
- protein O-GlcNAc transferase [EC:2.4.1.255] (K09667)
- amygdalin beta-glucosidase [EC:3.2.1.117] (K13031)
- zeatin O-glucosyltransferase [EC:2.4.1.203] (K13492)
- zeatin O-xylosyltransferase [EC:2.4.2.40] (K13494)
- cis-zeatin O-glucosyltransferase [EC:2.4.1.215] (K13495)
- UDP-glucosyltransferase 73C [EC:2.4.1.-] (K13496)
- protein O-GlcNAcase / histone acetyltransferase [EC:3.2.1.169 2.3.1.48] (K15719)
- sulfoquinovosidase [EC:3.2.1.199] (K15922)
- O-mycaminosyltylonolide 6-deoxyallosyltransferase [EC:2.4.1.317] (K15993)
- non-lysosomal glucosylceramidase [EC:3.2.1.45] (K17108)
- EGF domain-specific O-GlcNAc transferase [EC:2.4.1.255] (K18134)
- 1,2-diacylglycerol 3-alpha-glucosyltransferase [EC:2.4.1.337] (K19002)
- 1,2-diacylglycerol 3-beta-glucosyltransferase [EC:2.4.1.336] (K19003)
- processive 1,2-diacylglycerol beta-glycosyltransferase [EC:2.4.1.315 2.4.1.-] (K19004)
- beta-D-glucosyl crocetin beta-1,6-glucosyltransferase [EC:2.4.1.330] (K21354)
- galactolipid galactosyltransferase [EC:2.4.1.184] (K21362)
- isomaltose glucohydrolase [EC:3.2.1.205] (K22308)
- flavonol-3-O-glucoside L-rhamnosyltransferase [EC:2.4.1.159] (K22772)
- UDP-glucosyltransferase 85A [EC:2.4.1.-] (K23452)
- mycinamicin VII 6-deoxyallosyltransferase [EC:2.4.1.-] (K24531)
- 1,2-diacylglycerol 3-alpha-glucosyltransferase/glucuronosyltransferase [EC:2.4.1.337 2.4.1.-] (K27597)
